Reaction: precorrin-8 11,12-methylmutase
KEGG reaction R05814

[Equation]
Cobalt-precorrin 8 <=> Cobyrinate

[Compounds]
- Cobyrinate (C05773, C45H59CoN4O14)
- Cobalt-precorrin 8 (C11545, C45H59CoN4O14)

[Substrate-product pairs]
- Cobyrinate / Cobalt-precorrin 8 (RC01980)

[Pathways]
- Porphyrin metabolism (map00860)
- Metabolic pathways (map01100)
- Biosynthesis of cofactors (map01240)

[Modules]
- Cobalamin biosynthesis, anaerobic, uroporphyrinogen III => sirohydrochlorin => cobyrinate a,c-diamide (M00924)

[Enzymes]
- cobalt-precorrin-8 methylmutase (EC 5.4.99.60)

[Orthologs]
- precorrin-8X/cobalt-precorrin-8 methylmutase (cobH-cbiC, K06042)

[Cross-references]
- RHEA: 16212
